Artemisinins
Bos taurus, Comparative Toxicogenomics Database, MeSH D037621

Effects on cell and tissue processes:
- [Artemisinins co-treated with Ribavirin co-treated with IFNA2] results in decreased cell death, in Trachea, Epithelial Cells, Cells, Cultured (PMID 16902856)
- Artemisinins results in decreased cell death, in Trachea, Epithelial Cells, Cells, Cultured (PMID 16902856)
